A KEGG ortholog group

## Functional classification
  KEGG Orthology (KO) > Brite Hierarchies > Protein families: genetic information processing > Chromosome and associated proteins
  Chromosome and associated proteins > Eukaryotic type > Histone modification proteins > HDAC complexes > MiDAC complex

Name of this ortholog: transcriptional-regulating factor 1
KEGG ortholog K26583
Symbol: TRERF1

## Genes in model organisms
  Homo sapiens (human): TRERF1
  Mus musculus (house mouse): Trerf1
  Rattus norvegicus (rat): Trerf1
  Danio rerio (zebrafish): 100535969

## Cross-references
  GO: 0003713 0003714 0033142

## References
  Gizard F et al. A novel zinc finger protein TReP-132 interacts with CBP/p300 to regulate human CYP11A1 gene expression. J Biol Chem 276:33881-92 (2001) PMID:11349124
